EC 1.1.1.49: glucose-6-phosphate dehydrogenase (NADP+) (BRENDA) (part 1 of 8)
Reaction: D-glucose 6-phosphate + NADP+ = 6-phospho-D-glucono-1,5-lactone + NADPH + H+
Class: Oxidoreductases > Acting on the CH-OH group of donors > With NAD+ or NADP+ as acceptor
Synonyms: 6-phosphoglucose dehydrogenase, beta-D-glucose-6-phosphate; NADP oxidoreductase, beta-D-glucose-6-phosphate;NADP oxido-reductase, D-glucose 6-phosphate dehydrogenase, D-glucose 6-phosphate: NADP+ oxidoreductase, D-glucose-6-phosphate: NADP+ oxidoreductase, D-glucose-6-phosphate:NADP oxidoreductase, Entner-Doudoroff enzyme, G-6-PD, G-6-PDH, G-6PD, G6PD, G6PD1, G6PD2, G6PD3, G6PD4, G6PD5, G6PD6, G6PDH, G6PDH-1, G6PDH-2, G6PDH1, G6PDH2, G6PDH3, G6PDH4, G6PDH5, G6PDH6, Glc6PDH, glucose 6-phosphate dehydrogenase, glucose 6-phosphate dehydrogenase (NADP), glucose-6-phosphate 1-dehydrogenase, glucose-6-phosphate dehydrogenase, glucose-6-phosphate dehydrogenase Zwf, glucose-6-phosphate dehydrogenase-6-phosphogluconolactonase, GPD, KlZWF1, NADP-dependent glucose 6-phophate dehydrogenase, NADP-glucose-6-phosphate dehydrogenase, P2-G6PDH, PF14_0511, PfGluPho, plastidial glucose 6-phosphate dehydrogenase, VEG11, Vegetative protein 11, Zwf, zwf-1, Zwf-2, Zwf1p, Zwischenferment
BRENDA pathways: CDP-diacylglycerol biosynthesis; lipid metabolism; pentose phosphate pathway
KEGG pathways: Biosynthesis of secondary metabolites; Glutathione metabolism; Glycerophospholipid metabolism; Microbial metabolism in diverse environments; Pentose phosphate pathway
MetaCyc pathways: C20,20 CDP-archaeol biosynthesis; C25,25 CDP-archaeol biosynthesis; CDP-diacylglycerol biosynthesis I; CDP-diacylglycerol biosynthesis II; CDP-diacylglycerol biosynthesis III; Entner-Doudoroff pathway I; cytosolic NADPH production (yeast); formaldehyde oxidation I; glucosylglycerol biosynthesis; heterolactic fermentation; pentose phosphate pathway (oxidative branch) I; superpathway of glycolysis and the Entner-Doudoroff pathway

Protein in Homo sapiens: studied in [Cohen 1975, Schraven 1988, Bautista 1992, Ozer 2001, Wang 2006, Merritt 2005, Minucci 2008, Bulbul 2008, Ho 2007, Kuznetsova 2009, Wang 2009a, Wang 2009b, Gupte 2008, Minucci 2009, Bergandi 2010, Zhang 2010, Sahin 2010]; 2 isoforms: A(+) and A(-), where A(-) is a mutant derivative of A(+) with V68M exchange [Adediran 1996]; 2 isoenzymes [Cho 1990]; wild-type and deficient mutant [Grabowska 2004]; wild-type and 3 enzyme-deficient children, i.e. mutants 1,2, and 3 [Oezmen 2004]; X-linked house-keeping enzyme [Wang 2005]; asymptomatic patient with high in vitro glucose-6-phosphate dehydrogenase deficiency, carrying a inherited mutation at A55T [Minucci 2007]; G6PD (P11413) [Huang 2008, Wang 2008b, Hue 2009, Savchenko 2015, Jiang 2013, Lin 2013, Boonyuen 2016, Peters 2016, Wu 2015, Caliskan 2022]
Reaction and mechanism in Homo sapiens: D-glucose 6-phosphate + NADP+ = 6-phospho-D-glucono-1,5-lactone + NADPH + H+ (rapid equilibrium ordered bi bi kinetic) [Ozer 2001]; D-glucose 6-phosphate + NADP+ = 6-phospho-D-glucono-1,5-lactone + NADPH + H+ (rapid-equilibrium random-order mechanism) [Wang 2005]
Natural substrates and products in Homo sapiens: D-glucose 6-phosphate + H2O + NADP+ <=> D-gluconate 6-phosphate + NADPH + H+ (product: 6-phosphoglucono-delta-lactone) [Cohen 1975]; D-glucose 6-phosphate + H2O + NADP+ <=> D-gluconate 6-phosphate + NADPH + H+ (isoform A(-) shows sigmoidal enzyme-substrate interaction, isoform A(+) shows hyperbolic enzyme-substrate interaction; product: D-glucose-delta-lactone 6-phosphate) [Adediran 1996]; D-glucose 6-phosphate + H2O + NADP+ -> D-gluconate 6-phosphate + NADPH + H+ (hyperbolic cofactor binding) [Ozer 2001]; D-glucose 6-phosphate + H2O + NADP+ -> D-gluconate 6-phosphate + NADPH + H+ [Cho 1990]; D-glucose 6-phosphate + NADP+ -> D-glucono-1,5-lactone 6-phosphate + NADPH + H+ (catalyzes the first step of the pentose phosphate pathway, enzyme deficiency often causes hemolytic anaemia) [Grabowska 2004]; D-glucose 6-phosphate + NADP+ -> D-glucono-1,5-lactone 6-phosphate + NADPH + H+ (key enzyme catalyzing the first step in the pentose phosphate pathway) [Oezmen 2004]; D-glucose 6-phosphate + NADP+ -> D-glucono-1,5-lactone 6-phosphate + NADPH + H+ [Wang 2006, Wang 2005]; D-glucose 6-phosphate + NADP+ -> 6-phospho-D-glucono-1,5-lactone + NADPH + H+ [Savchenko 2015, Jiang 2013, Lin 2013, Boonyuen 2016, Peters 2016, Wu 2015]
Substrates and products in Homo sapiens: 2-deoxy-D-glucose-6-phosphate + NADP+ -> 2-deoxy-D-gluconate 6-phosphate + NADPH [Ozer 2001]; D-galactose 6-phosphate + NAD(P)+ -> D-galactonate 6-phosphate + NADH [Ozer 2001, Cho 1990]; D-glucose 6-phosphate + deamino-NADP+ -> ? [Ozer 2001, Wang 2005]; 6-phosphonogluconate + NADPH -> ? (isoenzyme II) [Cho 1990]; both isoenzymes show no activity with glucose and NAD+, isoenzyme I shows no activity with 6-phosphonogluconate [Cho 1990]; 2-deoxy-D-glucose 6-phosphate + NADP+ -> 2-deoxy-D-glucono-1,5-lactone 6-phosphate + NADPH (wild-type and mutant P409R, below 10% activity compared to D-glucose 6-phosphate) [Grabowska 2004]; D-glucose 6-phosphate + NADP+ -> D-glucono-1,5-lactone 6-phosphate + NADPH + H+ (wild-type and mutant P409R) [Grabowska 2004]; D-glucose 6-phosphate + NADP+ -> D-glucono-1,5-lactone 6-phosphate + NADPH + H+ [Oezmen 2004, Huang 2008, Kuznetsova 2009, Wang 2009a, Wang 2009b, Gupte 2008, Minucci 2009, Sahin 2010]; 2-deoxy-D-glucose 6-phosphate + NADP+ -> ? [Wang 2005]
Cofactors in Homo sapiens: NADP+ (isoform A(-) has a higher affinity for NADP+) [Adediran 1996]; deamino-NADP+ [Ozer 2001]; NADP+ (high preference for) [Ozer 2001]; NADP+ (absolute specificity) [Cho 1990]; NADP+ (binding by mutant P409R is reduced) [Grabowska 2004]; NADP+ [Oezmen 2004, Wang 2006, Wang 2005, Kuznetsova 2009, Savchenko 2015, Jiang 2013, Lin 2013, Boonyuen 2016, Peters 2016, Wu 2015]; NADP+ (the enzyme contains 1 mol NADP+ per subunit. Apoenzyme, devoid of bound NADP+, is still fully active) [Wang 2008b]; NADP+ (NADP+ has major positive influence on refolding. NADP+ is essential for the folding intermediate to adopt native structure. Without added NADP+, the recovery yield is only about 10%. As the concentration of NADP+ increases, more enzyme activity can be regained in a concentration dependent manner) [Wang 2009b]; NADP+ (G6PD activity is regulated by the intracellular NADP+ levels and the NADPH/NADP+ ratio) [Gupte 2008]
Metals and ions in Homo sapiens: Mg2+ (activation) [Ozer 2001, Cho 1990]; Ca2+ (activation) [Cho 1990]; no metal ions necessary [Cho 1990]; Mg2+ [Grabowska 2004, Oezmen 2004]; Na2HPO4 (at 400 mM regains 22% activity on refolding) [Wang 2009b]; Na2SO4 (at 400 mM regains 23% activity on refolding) [Wang 2009b]; NaCl (at 400 mM regains 63% activity on refolding) [Wang 2009b]; NaClO4 (at 400 mM regains 2.3% activity on refolding) [Wang 2009b]; NaSCN (at 400 mM regains 1.4% activity on refolding) [Wang 2009b]; Sodium acetate (at 400 mM regains 58% activity on refolding) [Wang 2009b]
Activators (+) in Homo sapiens: metamizol (activation of mutant enzymes 1 and 2) [Oezmen 2004]; streptomycin (activation of mutant enzymes 1 and 2) [Oezmen 2004]; 5-(3alpha,12alpha-dihydroxy-5-beta-cholanamido)-1,3,4-thiadiazole-2-sulfonamide (weak activation) [Bulbul 2008]; 5-(3alpha,acetoxy-5-beta-cholanamido)-1,3,4-thiadiazole-2-sulfonamide (activates) [Bulbul 2008]; acetazolamide (activates) [Bulbul 2008]; Insulin (stimulates, in pregnant women with types 1 diabetes insulin effect on the enzyme activity is lower than in the control. In the group of pregnant women with type 2 diabetes and gestational diabetes the effect of insulin is decreased as compared to control) [Kuznetsova 2009]; insulin-like growth factor 1 (stimulates, in pregnant women with types 1 diabetes effect of insulin-like growth factor 1 is absent. In the group of pregnant women with type 2 diabetes and gestational diabetes the effect of insulin-like growth factor 1 is decreased as compared to control) [Kuznetsova 2009]; relaxin (stimulates, in pregnant women with types 1 diabetes effect of relaxin is absent. In the group of pregnant women with type 2 diabetes and gestational diabetes the effect of relaxin is somewhat higher as compared to control) [Kuznetsova 2009]; 6-aminohexanoic acid (marginally increases the refolding yield in the presence of Arg, and it is unable to replace Arg in promoting a high refolding yield) [Wang 2009b]; butanol (marginally increases the refolding yield in the presence of Arg, and it is unable to replace Arg in promoting a high refolding yield) [Wang 2009b]; cyclophilin A (facilitates refolding, the yield, at about 82%, is about 12% higher than without cyclophilin A. Even with 0.0004 mM cyclophilin A in the standard refolding buffer, maximal recovery takes about 7 days) [Wang 2009b]; dithiothreitol (dithiothreitol has major positive influence on refolding) [Wang 2009b]; glycerol (marginally increases the refolding yield in the presence of Arg, and it is unable to replace Arg in promoting a high refolding yield) [Wang 2009b]; L-Arg (L-Arg has major positive influence on refolding. L-Arg is the key player in the refolding of human G6PD, preventing the aggregation of folding intermediate) [Wang 2009b]; temperature and protein concentration have positive influence on refolding. Refolding at 25°C is relatively slow, taking about one week to reach the maximum activity. Final refolding yield at pH 7.5 is about 69%, similar to 71% at pH 8.0, and only slightly higher than 65% at pH 8.5. At 30°C, refolding is faster in the early stages than at 25°C, but the highest activities, achieved after 4-5 days, are 49% at pH 7.5, 53% at pH 8.0, and 48% at pH 8.5, respectively, considerably lower than at 25°C. Correct refolding is severely suppressed at 37°C, with the highest recovery yield at 13%. Recovery yields are 54%, 70%, 56%, and 33% for protein concentrations at 5 microg/ml, 10 microg/ml, 20 microg/ml and 50 microg/ml, respectively [Wang 2009b]
Activators (+) in Homo sapiens: PEG 3350 (marginally increases the refolding yield in the presence of Arg, and it is unable to replace Arg in promoting a high refolding yield) [Wang 2009b]; trehalose (marginally increases the refolding yield in the presence of Arg, and it is unable to replace Arg in promoting a high refolding yield) [Wang 2009b]
Inhibitors (-) in Homo sapiens: 2,3-diphosphoglycerate [Ozer 2001]; NADP+ (at concentrations above 0.3 mM) [Ozer 2001]; NADPH (NADPH binding is important for physiological regulation of pentose phosphate pathway) [Ozer 2001]; ATP [Cho 1990]; EDTA (slightly) [Cho 1990]; NADP+ [Cho 1990]; NADPH [Cho 1990]; palmitoyl-CoA (leads to dissociation of active tetramers to inactive dimers) [Cho 1990]; Zn2+ [Cho 1990]; metamizol (inhibition of wild-type and mutant enzyme 3) [Oezmen 2004]; netilmicin (inhibition of wild-type and mutant enzymes 1-3) [Oezmen 2004]; sodium ceftizoxime (inhibition of wild-type and mutant enzymes 1-3) [Oezmen 2004]; sodium cefuroxime (inhibition of wild-type and mutant enzymes 1-3) [Oezmen 2004]; streptomycin (inhibition of wild-type and mutant enzyme 3) [Oezmen 2004]; 5-(3alpha,7alpha,12alpha-triacetoxy-5-beta-cholanamido)-1,3,4-thiadiazole-2-sulfonamide (weak inhibition) [Bulbul 2008]; 5-(3alpha,7alpha,12alpha-trihydroxy-5-beta-cholanamido)-1,3,4-thiadiazole-2-sulfonamide (weak inhibition) [Bulbul 2008]; chymotrypsin [Wang 2009a]; guanidinium hydrochloride (denatures) [Wang 2009a]; guanidinium hydrochloride (in the presence of 4 M, after 2 hours all secondary structure is lost) [Wang 2009b]; dehydroepiandrosterone (non-competitively inhibits) [Gupte 2008]; epiandrosterone (non-competitively inhibits) [Gupte 2008]; hyperaldosteronism downregulates G6PD and whereby decreases GSH levels and conversely increases oxidative stress, which evokes endothelial-derived NO and impairs vascular function [Gupte 2008]; fluoride-containing bioactive glasses as used in tissue engineering as well as bone repair, inhibit the pentose phosphate oxidative pathway and the glucose 6-phosphate dehydrogenase activity. The effects are ascribable to the fluoride content/release of glass powders, they are mimicked by NaF solutions and are prevented by radical scavengers dimethyl sulfoxide and tempol, by superoxide dismutase, and by glutathione, but not by apocynin [Bergandi 2010]; glucose (high glucose level of 25 mM leads to a decrease in G6PD activity and protein level in islets) [Zhang 2010]; non-radioactive Tl+, Fe3+ and Cu2+ do not influence the enzyme in vitro [Sahin 2010]; Tl+ (201Tl solution and radiation exposure has inhibitory effects on the enzyme activity both in vivo and in vitro) [Sahin 2010]; Trypsin (after 2 h of trypsin digestion in the presence of 0.01 mM NADP+ the enzyme retains about 57% of its original activity) [Boonyuen 2016]; brimonidine (competitive inhibition) [Caliskan 2022]
Ki in Homo sapiens: 0.048 mM for brimonidine (pH and temperature not specified in the publication) [Caliskan 2022]
IC50 in Homo sapiens: 0.0000036 mM for Tl+ (201Tl solution, pH 8.5, 25°C) [Sahin 2010]; 0.0299 mM for brimonidine (pH and temperature not specified in the publication) [Caliskan 2022]
KM in Homo sapiens: 0.012 mM for NADP+ (recombinant from E. coli) [Bautista 1992]; 0.013 mM for NADP+ [Bautista 1992]; 0.014 mM for NADPH (recombinant from E. coli) [Bautista 1992]; 0.015 mM for NADPH [Bautista 1992]; 0.069 mM for D-glucose 6-phosphate (recombinant from E. coli) [Bautista 1992]; 0.072 mM for D-glucose 6-phosphate [Bautista 1992]; 0.02 mM for NADP+ (with D-glucose 6-phosphate or D-galactose 6-phosphate) [Ozer 2001]; 0.03 mM for NADP+ (with 2-deoxyglucose 6-phosphate, KM decreases to 10 mM with increasing substrate concentration from 0.3 to 1.5 mM) [Ozer 2001]; 0.04 mM for D-glucose 6-phosphate [Ozer 2001]; 0.006-0.008 mM for NADP+ (isoenzymes I and II, with glucose 6-phosphate) [Cho 1990]; 0.025 mM for NADP+ (isoenzyme II, with 6-phosphonogluconate 0.1 mM) [Cho 1990]; 0.031 mM for D-galactose 6-phosphate (isoenzyme II) [Cho 1990]; 0.046-0.047 mM for D-galactose 6-phosphate (isoenzyme I) [Cho 1990]; 0.061 mM for D-glucose 6-phosphate (isoenzyme I) [Cho 1990]; 0.18 mM for D-glucose 6-phosphate (isoenzyme II) [Cho 1990]; 0.864 mM for 6-phosphonogluconate (isoenzyme II) [Cho 1990]; 0.077 mM for D-glucose 6-phosphate (pH 8.0, 37°C, native wild-type enzyme) [Grabowska 2004]; 0.083 mM for D-glucose 6-phosphate (pH 8.0, 37°C, recombinant wild-type enzyme) [Grabowska 2004]; 0.286 mM for D-glucose 6-phosphate (pH 8.0, 37°C, recombinant mutant P409R) [Grabowska 2004]; 0.048 mM for D-glucose 6-phosphate (pH 8.0, 25, mutant 2) [Oezmen 2004]; 0.07 mM for NADP+ (pH 8.0, 25, mutant enzyme 2) [Oezmen 2004]; 0.083 mM for D-glucose 6-phosphate (pH 8.0, 25, mutant 3) [Oezmen 2004]; 0.085 mM for NADP+ (pH 8.0, 25, mutant enzyme 3) [Oezmen 2004]; 0.13 mM for NADP+ (pH 8.0, 25, mutant enzyme 1) [Oezmen 2004]; 0.15 mM for D-glucose 6-phosphate (pH 8.0, 25, mutant 1) [Oezmen 2004]; 0.21 mM for NADP+ (pH 8.0, 25, wild-type enzyme) [Oezmen 2004]; 0.5 mM for D-glucose 6-phosphate (pH 8.0, 25, wild-type enzyme) [Oezmen 2004]; steady-state kinetics of wild-type and mutant enzymes [Wang 2006, Wang 2005]; 0.0071 mM for NADP+ (pH 8.0, 25°C, recombinant wild-type enzyme) [Wang 2006]; 0.0093 mM for NADP+ (pH 8.0, 25°C, recombinant mutant R393G) [Wang 2006]; 0.0165 mM for NADP+ (pH 8.0, 25°C, recombinant mutant R393H) [Wang 2006]; 0.052 mM for D-glucose 6-phosphate (pH 8.0, 25°C, recombinant wild-type enzyme) [Wang 2006]; 0.067 mM for D-glucose 6-phosphate (pH 8.0, 25°C, recombinant mutant R393G) [Wang 2006]; 0.19 mM for D-glucose 6-phosphate (pH 8.0, 25°C, recombinant mutant R393H) [Wang 2006]
KM in Homo sapiens: 0.00238 mM for NADP+ (pH 8.0, 25°C, recombinant mutant R454H, with D-glucose 6-phosphate) [Wang 2005]; 0.00276 mM for NADP+ (pH 8.0, 25°C, recombinant mutant R454C, with D-glucose 6-phosphate) [Wang 2005]; 0.00707 mM for NADP+ (pH 8.0, 25°C, recombinant wild-type enzyme, with D-glucose 6-phosphate) [Wang 2005]; 0.00839 mM for NADP+ (pH 8.0, 25°C, recombinant mutant R454C, with deoxy-D-glucose 6-phosphate) [Wang 2005]; 0.00953 mM for D-glucose 6-phosphate (pH 8.0, 25°C, recombinant mutant R454C, with NADP+) [Wang 2005]; 0.00971 mM for D-glucose 6-phosphate (pH 8.0, 25°C, recombinant mutant R454H, with NADP+) [Wang 2005]; 0.0156 mM for deamino-NADP+ (pH 8.0, 25°C, recombinant mutant R454C, with D-glucose 6-phosphate) [Wang 2005]; 0.0488 mM for D-glucose 6-phosphate (pH 8.0, 25°C, recombinant mutant R454C, with deamino-NADP+) [Wang 2005]; 0.052 mM for D-glucose 6-phosphate (pH 8.0, 25°C, recombinant wild-type enzyme, with NADP+) [Wang 2005]; 0.374 mM for 2-deoxy-D-glucose 6-phosphate (pH 8.0, 25°C, recombinant mutant R454C, with NADP+) [Wang 2005]; 4.67 mM for NADP+ (25°C, pH 8.0, wild-type enzyme) [Huang 2008]; 4.8 mM for NADP+ (25°C, pH 8.0, mutant enzyme G163D) [Huang 2008]; 6.46 mM for NADP+ (25°C, pH 8.0, mutant enzyme G163S) [Huang 2008]; 44.4 mM for D-glucose 6-phosphate (25°C, pH 8.0, mutant enzyme G163D) [Huang 2008]; 45.8 mM for D-glucose 6-phosphate (25°C, pH 8.0, wild-type enzyme) [Huang 2008]; 50.7 mM for D-glucose 6-phosphate (25°C, pH 8.0, mutant enzyme G163S) [Huang 2008]; 0.0107 mM for NADP+ (clinical mutant G488V) [Wang 2009a]; 0.0118 mM for NADP+ (clinical mutant G488S) [Wang 2009a]; 0.0491 mM for D-glucose 6-phosphate (clinical mutant G488S) [Wang 2009a]; 0.0538 mM for D-glucose 6-phosphate (clinical mutant G488V) [Wang 2009a]; 0.00694 mM for NADP+ (refolded G6PD) [Wang 2009b]; 0.00707 mM for NADP+ (native G6PD) [Wang 2009b]; 0.052 mM for D-glucose 6-phosphate (native G6PD) [Wang 2009b]; 0.0547 mM for D-glucose 6-phosphate (refolded G6PD) [Wang 2009b]; 0.0072 mM for NADP+ (at pH 8.0 and 37°C) [Boonyuen 2016]; 0.0478 mM for D-glucose 6-phosphate (at pH 8.0 and 37°C) [Boonyuen 2016]
kcat in Homo sapiens: 43 s-1 for 2-deoxyglucose 6-phosphate [Ozer 2001]; 98 s-1 for deamino-NADP+ [Ozer 2001]; 157 s-1 for D-galactose 6-phosphate [Ozer 2001]; 571 s-1 for D-glucose 6-phosphate [Ozer 2001]; 192 s-1 for D-glucose 6-phosphate (pH 8.0, 25°C, recombinant mutant R393H) [Wang 2006]; 232 s-1 for D-glucose 6-phosphate (pH 8.0, 25°C, recombinant mutant R393G) [Wang 2006]; 275 s-1 for D-glucose 6-phosphate (pH 8.0, 25°C, recombinant wild-type enzyme) [Wang 2006]; 20-50 s-1 for D-glucose 6-phosphate (pH 8.0, 25°C, recombinant mutant R454C, with deamino-NADP+) [Wang 2005]; 22.4 s-1 for 2-deoxy-D-glucose 6-phosphate (pH 8.0, 25°C, recombinant mutant R454C, with NADP+) [Wang 2005]; 28.6 s-1 for D-glucose 6-phosphate (pH 8.0, 25°C, recombinant mutant R454C, with NADP+) [Wang 2005]; 39.9 s-1 for D-glucose 6-phosphate (pH 8.0, 25°C, recombinant mutant R454H, with NADP+) [Wang 2005]; 87.7 s-1 for D-glucose 6-phosphate (pH 8.0, 25°C, recombinant mutant R454C, with deamino-NADP+) [Wang 2005]; 275 s-1 for D-glucose 6-phosphate (pH 8.0, 25°C, recombinant wild-type enzyme, with NADP+) [Wang 2005]; 207 s-1 for NADP+ (25°C, pH 8.0, mutant enzyme G163S) [Huang 2008]; 207 s-1 for D-glucose 6-phosphate (25°C, pH 8.0, mutant enzyme G163S) [Huang 2008]; 249 s-1 for NADP+ (25°C, pH 8.0, mutant enzyme G163D) [Huang 2008]; 249 s-1 for D-glucose 6-phosphate (25°C, pH 8.0, mutant enzyme G163D) [Huang 2008]; 251 s-1 for NADP+ (25°C, pH 8.0, wild-type enzyme) [Huang 2008]; 251 s-1 for D-glucose 6-phosphate (25°C, pH 8.0, wild-type enzyme) [Huang 2008]; 212 s-1 for D-glucose 6-phosphate (clinical mutant G488V) [Wang 2009a]; 254 s-1 for D-glucose 6-phosphate (clinical mutant G488S) [Wang 2009a]; 275 s-1 for D-glucose 6-phosphate (native G6PD) [Wang 2009b]; 279 s-1 for D-glucose 6-phosphate (refolded G6PD) [Wang 2009b]; 247 s-1 for NADP+ (at pH 8.0 and 37°C) [Boonyuen 2016]; 247 s-1 for D-glucose 6-phosphate (at pH 8.0 and 37°C) [Boonyuen 2016]
kcat/KM in Homo sapiens: 5200 mM-1 s-1 for D-glucose 6-phosphate (at pH 8.0 and 37°C) [Boonyuen 2016]; 34300 mM-1 s-1 for NADP+ (at pH 8.0 and 37°C) [Boonyuen 2016]
Specific activity in Homo sapiens: 180 µmol/min/mg [Bautista 1992]; 222.8 µmol/min/mg (recombinant from Escherichia coli) [Bautista 1992]; isoform A(-) shows about ten times lower specific activity than isoform A(+) [Adediran 1996]; 52 µmol/min/mg (purified isoenzyme II) [Cho 1990]; 210 µmol/min/mg (purified isoenzyme I) [Cho 1990]; 27.5 µmol/min/mg (purified wild-type enzyme) [Oezmen 2004]; 130 µmol/min/mg (purified recombinant mutant R393H) [Wang 2006]; 135 µmol/min/mg (purified recombinant mutant R393E) [Wang 2006]; 166 µmol/min/mg (purified recombinant mutant R393V) [Wang 2006]; 176 µmol/min/mg (purified recombinant mutant R393L) [Wang 2006]; 178 µmol/min/mg (purified recombinant mutant R393G) [Wang 2006]; 180 µmol/min/mg (purified recombinant wild-type enzyme) [Wang 2006]; 181 µmol/min/mg (purified recombinant mutant R393I) [Wang 2006]; 8.35 µmol/min/mg (pH 8.5, 25°C) [Sahin 2010]; 0.0443 µmol/min/mg (crude extract, at pH 8.0 and 37°C) [Boonyuen 2016]; 0.2282 µmol/min/mg (purified enzyme, at pH 8.0 and 37°C) [Boonyuen 2016]
Function in Homo sapiens: metabolism (high glucose level of 25 mM leads to a decrease in G6PD activity and protein level in islets. Inhibition of G6PD with siRNA leads to increase in reactive oxygen species and apoptosis, decreased proliferation, and impaired insulin secretion. High glucose level decreases insulin secretion, which is improved by overexpressing G6PD) [Zhang 2010]; malfunction (cells with glucose-6-phosphate dehydrogenase deficiency are susceptible to oxidant-induced death at high oxidative stress) [Lin 2013]; physiological function (the enzyme plays a protective role of in aflatoxin B1-induced cytotoxicity) [Lin 2013]; malfunction (enzyme-knockdown cells are susceptible to infection with coronavirus 229E and enterovirus 71) [Wu 2015]; physiological function (glucose-6-phosphate dehydrogenase enhances antiviral response through downregulation of NADPH sensor HSCARG and upregulation of nuclear factor-kappaB signaling) [Wu 2015]
Expression in Homo sapiens: down-regulated (high glucose level inhibits G6PD expression) [Zhang 2010]; up-regulated (TAp73 protein stimulates the expression of glucose-6-phophate dehydrogenase. Enzyme expression is elevated in various tumors, correlating with the upregulation of TAp73) [Jiang 2013]
Localisation in Homo sapiens: cytosol [Cho 1990, Kuznetsova 2009]; mitochondrion [Cho 1990]
Source tissue in Homo sapiens: erythrocyte [Cohen 1975, Schraven 1988, Bautista 1992, Adediran 1996, Bulbul 2008, Minucci 2009, Sahin 2010, Peters 2016, Caliskan 2022]; liver [Schraven 1988]; placenta [Ozer 2001]; brain [Cho 1990]; blood [Grabowska 2004, Oezmen 2004, Hue 2009]; leukocyte [Grabowska 2004]; buccal epithelial cell [Minucci 2008]; fibroblast G6PD deficiency is associated with premature senescence of human fibroblasts [Ho 2007]; myometrium (in patients with type 1 diabetes G6PDH activity does not differ from control group, but enzyme activity is sharply decreased in pregnant women with type 2 diabetes and gestational diabetes) [Kuznetsova 2009]; blood vessel [Gupte 2008]; neutrophil (pregnant women, G6PD translocates to microtubule-organizing centers) [Gupte 2008]; osteoblast [Bergandi 2010]; pancreatic islet (high glucose level of 25 mM leads to a decrease in G6PD activity and protein level in islets) [Zhang 2010]; neutrophil granulocyte [Savchenko 2015]; H-1299 cell [Jiang 2013]; A-549 cell [Lin 2013, Wu 2015]; MRC-5 cell [Wu 2015]; rhabdomyosarcoma cell [Wu 2015]
Variants in Homo sapiens: P409R (natural occurring point mutation, reconstructed by site-directed mutagenesis, the gene g6pd is highly polymorphic with over 130 mutations identified, reduced activity drastically altered kinetics, and altered tertiary structure, disturbing the binding of NADP+, compared to the wild-type enzyme, reduced thermal stbility) [Grabowska 2004]; R393E (site-directed mutagenesis, the mutation affects a residue in the dimer interface close to the structural NADP+ site, the mutant activity is slightly reduced compared to the activity of the wild-type enzyme) [Wang 2006]; R393G (naturally occuring mutation corresponding to the clinical variants G6PD Wisconsin, the mutation affects a residue in the dimer interface close to the structural NADP+ site, the mutant activity is similar to the activity of the wild-type enzyme) [Wang 2006]; R393H (naturally occuring mutation corresponding to the clinical variants G6PD Nashville, the mutation affects a residue in the dimer interface close to the structural NADP+ site, the mutant activity is reduced compared to the activity of the wild-type enzyme) [Wang 2006]; R393I (site-directed mutagenesis, the mutation affects a residue in the dimer interface close to the structural NADP+ site, the mutant activity is similar to the activity of the wild-type enzyme) [Wang 2006]; R393L (site-directed mutagenesis, the mutation affects a residue in the dimer interface close to the structural NADP+ site, the mutant activity is similar to the activity of the wild-type enzyme) [Wang 2006]; R393V (site-directed mutagenesis, the mutation affects a residue in the dimer interface close to the structural NADP+ site, the mutant activity is reduced compared to the activity of the wild-type enzyme) [Wang 2006]; study of functional complementation of the yeast deletion mutant strain zwf1 by human wild-type and mutant enzymes, construction of a human enzyme mutant library containing all possible single nucleotide missense mutations in the eight-residue glucose 6-phosphate binding peptide of the enzyme, all mutations of residues Asp200, His201, Lys205 lead to inactive enzymes, some mutations of residues Ile199, Leu203, Arg198, Tyr202, Gly204 result in active, some in inactive enzymes, overview [Merritt 2005]; G6PD mutations are thought to cause haemolytic anaemia by compromising enzyme stability, phenotypes [Wang 2005]; R454C (site-directed mutagenesis, the mutant strain overexpresses the clinical enzyme mutants, i.e. Union clone, C1360T, the mutation abolishes a salt bridge between Arg454 and Asp 286, and leads to 10% decreased kcat and activity, Km values for both G6P and NADP+ are decreased approximately 5fold, the mutant shows decreased thermostability) [Wang 2005]
Variants in Homo sapiens: R454H (site-directed mutagenesis, the mutant strain overexpresses the clinical enzyme mutants, i.e. Andalus clone, G1361A, the mutation abolishes a salt bridge between Arg454 and Asp 286, and leads to 10% decreased kcat and activity, Km values for both G6P and NADP+ are decreased approximately 5fold, the mutant shows decreased thermostability) [Wang 2005]; A44T (asymptomatic patient with high in vitro glucose-6-phosphate dehydrogenase deficiency, carrying a inherited mutation at A55T) [Minucci 2007]; P489S (missense mutation associated with severe enzyme deficiency) [Minucci 2008]; G163D (mutant is markedly less stable than wild-type G6PD in both thermostability and urea-induced inactivation tests. According to unfolding and refolding experiments, the mutant is impaired in its folding properties. KM-values and turnover numbers are similar to wild-type values) [Huang 2008]; G163S (mutant markedly less stable than wild-type G6PD in both thermostability and urea-induced inactivation tests. According to unfolding and refolding experiments, the mutant is impaired in its folding properties. KM-values and turnover numbers are similar to wild-type values) [Huang 2008]; G488S (clinical mutant G6PDFukaya, mutation in the vicinity of the structural NADP+ site, elevated Kd values of the structural NADP+, is denatured by guanidinium hydrochloride and refolded by rapid dilution in the presence of L-Arg, NADP+ and dithiothreitol at 25°C, displays decreased thermostability and high susceptibility to chymotrypsin digestion as compared to the wild-type) [Wang 2009a]; G488V (clinical mutant G6PDCampinas, mutation in the vicinity of the structural NADP+ site, elevated Kd values of the structural NADP+, is denatured by guanidinium hydrochloride and refolded by rapid dilution in the presence of L-Arg, NADP+ and dithiothreitol at 25°C, displays decreased thermostability and high susceptibility to chymotrypsin digestion as compared to the wild-type) [Wang 2009a]; R393G (clinical mutant G6PDWisconsin, mutation in the vicinity of the structural NADP+ site, elevated Kd values of the structural NADP+, is denatured by guanidinium hydrochloride and refolded by rapid dilution in the presence of L-Arg, NADP+ and dithiothreitol at 25°C, displays thermostability as the wild-type and low susceptibility to chymotrypsin digestion) [Wang 2009a]; R393H (clinical mutant G6PDNashville, mutation in the vicinity of the structural NADP+ site, elevated Kd values of the structural NADP+, is denatured by guanidinium hydrochloride and refolded by rapid dilution in the presence of L-Arg, NADP+ and dithiothreitol at 25°C, displays decreased thermostability and high susceptibility to chymotrypsin digestion as compared to the wild-type) [Wang 2009a]
Variants in Homo sapiens: the kcat value of the mutant enzymes is markedly reduced, resulting in a 10 and 18fold reduction in catalytic efficiency for NADP+ catalysis for mutant G6PDViangchan and mutant G6PDViangchan+Mahidol, respectively [Boonyuen 2016]

References:
[Cohen 1975] Cohen, P.; Rosemeyer, M.A. Glucose-6-phosphate dehydrogenase from human erythrocytes (1975), Methods Enzymol., 41, 208-214.
[Schraven 1988] Schraven, E.; Gruber, C. Organ- und speziesspezifische Eigenschaften von Glucose-6-phosphatdehydrogenase und deren Beeinflussung durch Molsidomin (1988), Arzneimittelforschung, 38, 36-39.
[Bautista 1992] Bautista, J.M.; Mason, P.J.; Luzzatto, L. Purification and properties of human glucose-6-phosphate dehydrogenase made in E. coli (1992), Biochim. Biophys. Acta, 1119, 74-80.
[Adediran 1996] Adediran, S.A. Kinetic and thermodynamic properties of two electrophoretically similar genetic variants of human erythrocyte glucose-6-phosphate dehydrogenase (1996), Biochimie, 78, 165-170.
[Ozer 2001] Ozer, N.; Aksoy, Y.; Ogus, I.H. Kinetic properties of human placental glucose-6-phosphate dehydrogenase (2001), Int. J. Biochem. Cell Biol., 33, 221-226.
[Cho 1990] Cho, S.W.; Joshi, J.G. Characterization of glucose-6-phosphate dehydrogenase isozymes from human and pig brain (1990), Neuroscience, 38, 819-828.
[Grabowska 2004] Grabowska, D.; Jablonska-Skwiecinska, E.; Plochocka, D.; Chelstowska, A.; Lewandowska, I.; Witos, I.; Majewska, Z.; Rokicka-Milewska, R.; Burzynska, B. A novel mutation in the glucose-6-phosphate dehydrogenase gene in a subject with chronic nonspherocytic hemolytic anemia--characterization of enzyme using yeast expression system and molecular modeling (2004), Blood Cells Mol. Dis., 32, 124-130.
[Oezmen 2004] Oezmen, I.; Ciftci, M.; Kufrevioglu, O.I.; Curuk, M.A. Investigation of glucose 6-phosphate dehydrogenase (G6PD) kinetics for normal and G6PD-deficient persons and the effects of some drugs (2004), J. Enzyme Inhib. Med. Chem., 19, 45-50.
[Wang 2006] Wang, X.; Lam, V.M.; Engel, P.C. Functional properties of two mutants of human glucose 6-phosphate dehydrogenase, R393G and R393H, corresponding to the clinical variants G6PD Wisconsin and Nashville (2006), Biochim. Biophys. Acta, 1762, 767-774.
[Merritt 2005] Merritt, J.; Butz, J.A.; Ogunnaike, B.A.; Edwards, J.S. Parallel analysis of mutant human glucose 6-phosphate dehydrogenase in yeast using PCR colonies (2005), Biotechnol. Bioeng., 92, 519-531.
[Wang 2005] Wang, X.T.; Lam, V.M.; Engel, P.C. Marked decrease in specific activity contributes to disease phenotype in two human glucose 6-phosphate dehydrogenase mutants, G6PD(Union) and G6PD(Andalus) (2005), Hum. Mutat., 26, 284.
[Minucci 2007] Minucci, A.; Concolino, P.; Antenucci, M.; Santonocito, C.; Ameglio, F.; Zuppi, C.; Giardina, B.; Capoluongo, E. Description of a novel missense mutation of glucose-6-phosphate dehydrogenase gene associated with asymptomatic high enzyme deficiency (2007), Clin. Biochem., 40, 856-858.
[Minucci 2008] Minucci, A.; Concolino, P.; Vendittelli, F.; Giardina, B.; Zuppi, C.; Capoluongo, E. Glucose-6-phosphate dehydrogenase Buenos Aires: a novel de novo missense mutation associated with severe enzyme deficiency (2008), Clin. Biochem., 41, 742-745.
[Bulbul 2008] Bulbul, M.; Erat, M. Investigation of the effects of some sulfonamide derivatives on the activities of glucose-6-phosphate dehydrogenase, 6-phospho gluconate dehydrogenase and glutathione reductase from human erythrocytes (2008), J. Enzyme Inhib. Med. Chem., 23, 418-423.
[Huang 2008] Huang, Y.; Choi, M.Y.; Au, S.W.; Au, D.M.; Lam, V.M.; Engel, P.C. Purification and detailed study of two clinically different human glucose 6-phosphate dehydrogenase variants, G6PD(Plymouth) and G6PD(Mahidol): Evidence for defective protein folding as the basis of disease (2008), Mol. Genet. Metab., 93, 44-53.
[Wang 2008b] Wang, X.T.; Chan, T.F.; Lam, V.M.; Engel, P.C. What is the role of the second, "structural" NADP+ binding site in human glucose 6-phosphate dehydrogenase? (2008), Protein Sci., 17, 1403-1411.
[Ho 2007] Ho, H.Y.; Cheng, M.L.; Chiu, D.T. Glucose-6-phosphate dehydrogenase - from oxidative stress to cellular functions and degenerative diseases (2007), Redox Rep., 12, 109-118.
[Kuznetsova 2009] Kuznetsova, L.; Chistyakova, O. The regulation of glucose-6-phosphate dehydrogenase and glycogen synthase activities by peptides of insulin superfamily in myometrium of pregnant women and its impairments in different types of diabetes mellitus (2009), Biochemistry (Moscow), 3, 311-316.
[Wang 2009a] Wang, X.T.; Engel, P.C. Clinical mutants of human glucose 6-phosphate dehydrogenase: impairment of NADP(+) binding affects both folding and stability (2009), Biochim. Biophys. Acta, 1792, 804-809.
[Wang 2009b] Wang, X.; Engel, P. An optimised system for refolding of human glucose 6-phosphate dehydrogenase (2009), BMC Biotechnol., 9, 19.
[Gupte 2008] Gupte, S.A. Glucose-6-phosphate dehydrogenase: a novel therapeutic target in cardiovascular diseases (2008), Curr. Opin. Investig. Drugs, 9, 993-1000.
[Minucci 2009] Minucci, A.; Giardina, B.; Zuppi, C.; Capoluongo, E. Glucose-6-phosphate dehydrogenase laboratory assay: How, when, and why? (2009), IUBMB Life, 61, 27-34.
[Hue 2009] Hue, N.T.; Charlieu, J.P.; Chau, T.T.; Day, N.; Farrar, J.J.; Hien, T.T.; Dunstan, S.J. Glucose-6-phosphate dehydrogenase (G6PD) mutations and haemoglobinuria syndrome in the Vietnamese population (2009), Malar. J., 8, 152.
[Bergandi 2010] Bergandi, L.; Aina, V.; Garetto, S.; Malavasi, G.; Aldieri, E.; Laurenti, E.; Matera, L.; Morterra, C.; Ghigo, D. Fluoride-containing bioactive glasses inhibit pentose phosphate oxidative pathway and glucose 6-phosphate dehydrogenase activity in human osteoblasts (2010), Chem. Biol. Interact., 183, 405-415.
[Zhang 2010] Zhang, Z.; Liew, C.W.; Handy, D.E.; Zhang, Y.; Leopold, J.A.; Hu, J.; Guo, L.; Kulkarni, R.N.; Loscalzo, J.; Stanton, R.C. High glucose inhibits glucose-6-phosphate dehydrogenase, leading to increased oxidative stress and beta-cell apoptosis (2010), FASEB J., 24, 1497-1505.
[Sahin 2010] Sahin, A.; Senturk, M.; Ciftci, M.; Varoglu, E.; Kufrevioglu, O.I. The effects of chemical and radioactive properties of Tl-201 on human erythrocyte glucose 6-phosphate dehydrogenase activity (2010), Nucl. Med. Biol., 37, 389-394.
[Savchenko 2015] Savchenko, A.A. Evaluation of NADP-dependent dehydrogenase activities in neutrophilic granulocytes by the bioluminescent method (2015), Bull. Exp. Biol. Med., 159, 692-695.
[Jiang 2013] Jiang, P.; Du, W.; Yang, X. A critical role of glucose-6-phosphate dehydrogenase in TAp73-mediated cell proliferation (2013), Cell Cycle, 12, 3720-3726.
[Lin 2013] Lin, H.R.; Wu, C.C.; Wu, Y.H.; Hsu, C.W.; Cheng, M.L.; Chiu, D.T. Proteome-wide dysregulation by glucose-6-phosphate dehydrogenase (G6PD) reveals a novel protective role for G6PD in aflatoxin B1-mediated cytotoxicity (2013), J. Proteome Res., 12, 3434-3448.
[Boonyuen 2016] Boonyuen, U.; Chamchoy, K.; Swangsri, T.; Saralamba, N.; Day, N.P.; Imwong, M. Detailed functional analysis of two clinical glucose-6-phosphate dehydrogenase (G6PD) variants, G6PDViangchan and G6PDViangchan+Mahidol: Decreased stability and catalytic efficiency contribute to the clinical phenotype (2016), Mol. Genet. Metab., 118, 84-91.
[Peters 2016] Peters, A.L.; van Bruggen, R.; de Korte, D.; Van Noorden, C.J.; Vlaar, A.P. Glucose-6-phosphate dehydrogenase activity decreases during storage of leukoreduced red blood cells (2016), Transfusion, 56, 427-432.
[Wu 2015] Wu, Y.H.; Chiu, D.T.; Lin, H.R.; Tang, H.Y.; Cheng, M.L.; Ho, H.Y. Glucose-6-phosphate dehydrogenase enhances antiviral response through downregulation of NADPH sensor HSCARG and upregulation of NF-kappaB signaling (2015), Viruses, 7, 6689-6706.
[Caliskan 2022] Caliskan, B.; Oeztuerk Kesebir, A.; Demir, Y.; Akyol Salman, I. The effect of brimonidine and proparacaine on metabolic enzymes Glucose-6-phosphate dehydrogenase, 6-phosphogluconate dehydrogenase, and glutathione reductase (2022), Biotechnol. Appl. Biochem., 69, 281-288.